Relations of Homo sapiens CD4 in NCI Pathway Interaction Database, through Pathway Commons
Pathway Commons derived these pairs by rule from the database's reactions. Any PMIDs belong to those reactions, and may not test the pair.

CD4 catalyses a step that follows the step catalysed by AGT [PMID 1883394, 8125934, 9846481, 10677043, 11287959, 11355880 and 11 more]; PTP4A3 [PMID 1883394, 8125934, 9846481, 10677043, 11287959, 11355880 and 11 more].